Caption: Overview of isobutanol biosynthesis pathway in Synechocystis PCC 6803 and metabolic engineering strategies examined in this study. Photosynthesis generates ATP and reducing equivalents in the form of NADPH, which are used for carbon dioxide fixation via the CBB (Calvin-Benson-Bassham) cycle. Foreign enzymes are in red font while the native enzymes are in black font. Abbreviations for enzymes: AlsS, acetolactate synthase (Bacillus subtilis); IlvC, acetohydroxy-acid isomeroreductase (Escherichia coli); IlvD, dihydroxy-acid dehydratase (E. coli); Kivd, α-ketoisovalerate decarboxylase (Lactococcus lactis); Slr1192OP, codon optimized alcohol dehydrogenase (Synechocystis); PEPc, phosphoenolpyruvate carboxylase; Ddh, d-lactate dehydrogenase; GlgC: glucose-1-phosphate adenylyltransferase; GlgA, glycogen synthase; GlgB, 1,4-α-glucan branching enzyme; LeuA, 2-isopropylmalate synthase; LeuCD, 3-isopropylmalate dehydratase; LeuB, 3-isopropylmalate dehydrogenase; PDH, pyruvate dehydrogenase E1 component. Abbreviations for metabolites: G-3-P, glyceraldehyde-3-phosphate; G1P, glucose-1-phosphate; PEP, phosphoenolpyruvate; OAA, oxaloacetate. Black lines indicate native pathways; red lines indicate non-native pathways; grey lines indicate the blocked pathways
Paper: Expressing 2-keto acid pathway enzymes significantly increases photosynthetic isobutanol production. Hao Xie, et al. Microb Cell Fact. 2022;21:17. PMC8805274, F1
Pathway figure: Expressing 2-keto acid pathway enzymes significantly increases photosynthetic isobutanol production
